EC 3.1.8.1: aryldialkylphosphatase (BRENDA) (part 25 of 28)
Reaction: An aryl dialkyl phosphate + H2O = dialkyl phosphate + an aryl alcohol

Renaturation:
- activity lost during incubation in phosphate buffer can be restored by addition of CoSO4 or CuSO4; Pimelobacter simplex [Mulbry 2000]
- refolding of recombinant wild-type and mutant enzymes from Escherichia coli strain BL21(DE3) inclusion bodies. The recombinant proteins are refolded to their active form by in vitro refolding, and the active protein present in the refolding reaction mixture is further purified; Homo sapiens [Tripathy 2017]
- refolding of recombinant wild-type and mutant enzymes from inclusion bodies in Escherichia coli strain BL21(DE3) by 8 M urea; Homo sapiens [Aggarwal 2016]
- the conformational stability of SsoPox against the denaturing action of guanidine-HCl has been investigated at 25°C, pH 8.0, 20 mM TrisHCl buffer, by performing CD and fluorescence measurements. The transition curves obtained by recording the molar ellipticity at 222 nm (detecting the secondary structure stability) present two inflection points, at 2.6 M guanidine-HCl and about 4.8 M guanidine-HCl, respectively, with a plateau at about 3 M guanidine-HCl. SsoPox is markedly more resistant to the denaturing action of guanidine-HCl with respect to the mesophilic counterpart. Overall guanidine-HCl-induced denaturation of SsoPox is not a reversible process in all the investigated experimental conditions: upon suitable dilution of fully denatured samples, there is not a complete recovery of the far-UV CD spectrum or fluorescence emission spectrum of the native enzyme; Saccharolobus solfataricus [Del Vecchio 2009]
- the inactive recombinant His6-tagged wild-type and mutant enzymes present in the inclusion bodies in Escherichia coli strain BL21(DE3) are refolded to their active form using in vitro refolding, best from refolding buffer containing 200 mM TAPS, pH 8.5, 1.0 M NDSB 201, 1 mM EDTA, 2.2 mM GSH, 0.22 mM GSSH, and 10 mM CaCl2, method optimization, overview. The catalytic properties of the refolded enzymes are similar to their soluble counterparts. The extent of refolding of rh-PON1 is more when 8 M urea is used as a chaotropic agent to denature the rh-PON1 present in inclusion bodies, low concentration of rh-PON1 protein (0.005 mg/ml) is used in the refolding reaction, and when the refolding reaction is incubated for 12 h at 25°C, but low concentration of protein in in vitro refolding is generally not economical for large-scale production of protein, thus 0.020 mg/ml protein concentration is selected for the refolding reaction; Homo sapiens [Bajaj 2015]

Application:
- PON1 is an attractive as a candidate bioscavenger of organophosphorus compounds; Homo sapiens [Yeung 2007]
- design of stable mutants on PON1-scavengers to be used as safe and effective countermeasures to challenge organophosphates; Homo sapiens [Rochu 2007a]
- the organophosphorus-hydrolyzing enzymes such as Brevundimonas diminuta phosphotriesterase (PTE) are used for development of alternative catalytic bioscavengers to treat organophosphorus agents, e.g. pesticides and warfare agents, intoxications of humans; Brevundimonas diminuta [Goldsmith 2016]
- agriculture (agricultural soils are often co-contaminated with different types of pesticides. For example, organophosphates and pyrethroids usually are applied together for pest control. So far, microorganisms with both OP- and pyrethroid-degrading activity have not been isolated from natural environments. Alternatively, construction of engineered microbes with broad-spectrum pesticide-degrading activity may be a promising strategy for bioremediation of mixed pesticides-contaminated soil. To construct multifunctional pesticide degrading microorganisms, the co-expression of multiple degrading enzymes in a host strain may be a feasible approach. Both MPH and PytH are coexpressed in a soil bacterium Pseudomonas putida KT2440, resulting in an engineered strain with the capability to simultaneously degrade OPs and pyrethroids. Six pesticides (methyl parathion, fenitrothion, chlorpyrifos, permethrin, fenopropathrin, cypermethrin) can be effectively degraded by the engineered Pseudomonas putida KT2440. Therefore, the engineered Pseudomonas putida KT2440 could potentially be applied for in situ bioremediation of soil co-contaminated with organophosphates and pyrethroids); Stenotrophomonas sp. YC-1 [Zuo 2015]
- analysis (PON1 has the potential to be used as a catalytic bioscavenger of nerve agents. Insect production of PON1 may provide a source for both in vitro enzymatic and crystallographic studies and in vivo stability and anti-nerve agent efficacy testing); Homo sapiens [Otto 2010]
- analysis (PON1 status can be used as a potential biomarker for insecticides metabolites in urine, e.g. dimethyl phosphate and diethyl phosphate, and of susceptibility to organophosphate toxicity, overview); Homo sapiens [Costa 2005a]
- analysis (description of an easy and non-toxic method for large scale phenotyping and activity quantitation of arylesterase); Homo sapiens [Haagen 1992]
- analysis (development of a polymerized crystalline colloidal array photonic crystal sensing material which reversibly senses the organophosphate compound methyl paraoxon at micromolar concentrations in aqueous solutions using the enzyme, mechanism, overview); Homo sapiens [Walker 2007]
- biotechnology (chemo-enzymatic procedure for chiral synthesis of soman analogues, use of mutants to reverse stereoselectivity); Brevundimonas diminuta [Li 2001]
- biotechnology (future biotechnological developments of PTE as a detoxifying enzyme); Brevundimonas diminuta [Carletti 2009]
- degradation (a series of substituted phenoxyalkyl pyridinium oximes enhance the degradation of surrogates of sarin (i.e. nitrophenyl isopropyl methylphosphonate, NIMP) and VX (i.e. nitrophenyl ethyl methylphosphonate, NEMP). Neither NIMP nor NEMP is hydrolyzed effectively by paraoxonase PON1 if one of these oximes is absent. In the presence of eight novel oximes, PON1-mediated degradation of both surrogates occurs); Homo sapiens [Chambers 2015]
- degradation (activity and stability of organophosphorus hydrolase are enhanced by interactions between the hydrophobic poly(propylene oxide) block of amphiphilic Pluronics and the enzyme. The strategy provides an efficient route to new formulations for decontaminating organophosphate neurotoxins); Brevundimonas diminuta [Kim 2014]
- degradation (the enzyme is used for the detoxification of organophosphate pesticides and realted chemical warfare agents such as VX and sarin); Agrobacterium tumefaciens [Jackson 2005]
- diagnostics (decrease of serum PON1 activities is usually related to many chronic diseases, such as atherosclerosis, diabetes, cancers, migraine, pulmonary tuberculosis, polycystic ovary syndrome, gastroesophageal malignancies, depression, nephritic syndrome, hemodialysis, metabolic syndrome, and liver disease. Determination of PON1 activity has a significant diagnostic value in predicting disease status. PON1 shows very good adaptability in assay development with different substrates, PON1 substrate exhibit many degrees of freedom in docking simulations); Homo sapiens [Abulimite 2015]
- drug development (PON1 variants with catalytic efficacy that will qualify them as potential drug candidate for prophylactic treatment of nerve agent intoxication); synthetic construct [Ashani 2010]
- environmental protection (enzymes showing phosphotriesterase activity are capable of hydrolysing organophosphate phosphotriesters, a class of synthetic compounds employed worldwide both as insecticides and chemical warfare agents. Thermostable enzymes able to hydrolyse organophosphate phosphotriesters are considered good candidates for the set-up of efficient detoxification tools); Sulfolobus acidocaldarius [Mandrich 2010]
- environmental protection (enzymes showing phosphotriesterase activity are capable of hydrolysing the organophosphate phosphotriesters, a class of synthetic compounds employed worldwide both as insecticides and chemical warfare agents. Thermostable enzymes able to hydrolyse organophosphate phosphotriesters are considered good candidates for the set-up of efficient detoxification tools); Saccharolobus solfataricus [Mandrich 2010]
- environmental protection (the enzyme is involved in detoxification of organophosphorus pesticides and chemical warfare agents sarin and VX); Brevundimonas diminuta [Grimsley 2005]
- environmental protection (the enzyme is used for the detoxification of organophosphate pesticides and related chemical warfare agents such as VX and sarin); Agrobacterium tumefaciens [Jackson 2005]
- environmental protection (thermostable phosphotriesterase-like lactonases (PLLs) are able to degrade organophosphates and can be potentially employed as bioremediation tools and bioscavengers); Sulfolobus acidocaldarius [Restaino 2018]
- environmental protection (thermostable phosphotriesterase-like lactonases (PLLs) are able to degrade organophosphates and can be potentially employed as bioremediation tools and bioscavengers. The enzyme is employable in cleaning organophosphates from different surfaces like glass, tissues, and fruits, also in presence of surfactants and even when dissolved in tap water); Saccharolobus solfataricus [Restaino 2018]
- medicine (PON1 activity and expression levels are important for determining susceptibility to organophosphorus compounds intoxication and risk of developing diseases related to inflammation and oxidative stress); Homo sapiens [Ponce-Ruiz 2017]
- medicine (PON1 activity is lower in chronic hepatitis patients compared with the control subjects); Homo sapiens [Kilic 2005]
- medicine (PON1 shows great promise as a biotherapeutic due to its role in atherosclerosis and because of its ability to hydrolyze a broad range of organophosphates, including pesticides and nerve agents such as sarin, soman, and VX); Oryctolagus cuniculus [Blaha-Nelson 2017]
- medicine (PON1 shows potential as a prophylactic treatment against tabun exposure); Homo sapiens, Oryctolagus cuniculus [Valiyaveettil 2010]
- medicine (both PON1 bioavailability and catalytic activity are decreased in children with autism spectrum disorders); Homo sapiens [Pasca 2010]
- medicine (diminished paraoxonase and arylesterase activity is associated with particular stage, grade and CA-125 level of ovarian cancer); Homo sapiens [Camuzcuoglu 2009a]
- medicine (enzyme activity is closely connected with high density lipoprotein. Analysis of major factors modulating enzyme activity such as environmental chemicals, drugs, smoking, alcohol and implications for cardiovascular disease); Homo sapiens [Costa 2005b]
- medicine (enzyme hydrolyzes the potent inhibitor of human acetylcholinesterase, mono(diethylphosphoryl)obidoxime); Homo sapiens [Kiderlen 2005]
- medicine (enzymic activities in patiens with dementia or hyperlipidaemia); Homo sapiens [Reiner 1995]
- medicine (ethanol consumption causes a significant decrease in liver paraoxonase activity. Gallic acid treatment partly restores this decreased paraoxonase activity. A gallic acid dose of 100 mg/kg shows highest restoring effect for paraoxonase activity. The activity of arylesterase is decreased in the ethanol group, but this decrease is not significant. Gallic acid treatment restores the loss of this activity due to ethanol exposure); Rattus norvegicus [Kartkaya 2013]
- medicine (h-PON1 is a strong candidate for the development of therapeutic intervention against many diseases due to its anti-inflammatory, anti-oxidative, anti-atherogenic, anti-diabetic, anti-microbial, and organophosphate (OP)-detoxifying properties in humans); Homo sapiens [Bajaj 2015]
- medicine (human paraoxonase 1 (h-PON1) is a potential candidate for the development of antidote against organophosphate (OP) compounds poisoning in humans. Insufficient organophosphate-hydrolyzing activity of native enzyme affirms the urgent need to develop improved variant(s) having enhanced organophosphate-hydrolyzing activity); Homo sapiens [Tripathy 2017]
- medicine (human paraoxonase 1 is a catalytic bioscavenger for pre-treatment and therapy of organophosphorus compounds poisoning); Homo sapiens [Trovaslet-Leroy 2011]
- medicine (in children with autism there are higher levels of total homocysteine, low enzyme activity and suboptimal levels of vitamin B12); Homo sapiens [Pasca 2006]
- medicine (in patients with ankylosing spondylitis with active disease, levels of serum triglycerides, total cholesterol, low denstiy lipoprotein and malondialdehyde are significantly elevated while high density liporpoteon, paraoxonase PON1 and arylesterase ARE levels are lower than those with no active ankylosing spondylitis. Decrease in the PON1/ARE activity leading to generation of oxidative stress may play an important role in the pathogenesis of ankylosing spondylitis. Activity of PON1/ARE in patients with ankylosing spondylitis seems to be strictly correlated with the activity of the inflammatory process); Homo sapiens [Olama 2013]
- medicine (in patients with idiopathic Parkinson's disease, total antioxidant status levels are significantly lower than that of controls. Total oxidant status levels are higher than those of controls. Paraoxonase PON1 and arylesterase activities of patients are lower than those of controls. Serum levels of total and low density lipid cholesterol are significantly reduced in Parkinson's disease patients); Homo sapiens [Kirbas 2014]
- medicine (isozyme PON1 is effective at reducing the activity of phospholipid oxidation products); Homo sapiens [Ahmed 2003]
- medicine (no effect of caloric restriction upon triglyceride or total cholesterol concentration or on enzyme mRNA level. Enzyme activity tends to be higher in females and drops with caloric restriction in both genders. Variations in enzyme activity and apolipoprotein levels show gender-related differences that indicate a different adaptive strategy of male and female animals when faced with a period of food restriction); Rattus norvegicus [Thomas-Moya 2006]
- medicine (oxidative stress in coronary heart disease patients is maintained by systemic low-grade inflammation, which results in PON1 enzymatic activity exhaustion); Homo sapiens [Kotur-Stevuljevic 2008]
- medicine (paraoxonase 1 significantly protects against sarin and soman exposure in guinea pigs and supports the development of paraoxonase 1 as a catalytic bioscavenger for protection against lethal exposure of chemical warfare nerve agents exposure); Homo sapiens, Oryctolagus cuniculus [Valiyaveettil 2011a]
- medicine (paraoxonase-1 arylesterase activity is an independent predictor of myeloperoxidase levels in overweight patients with or without cardiovascular complications); Homo sapiens [Zsiros 2016]
- medicine (relevance of enzyme polymorphism for modulating sensitivity to organometallic compounds); Homo sapiens [Costa 2003]
- medicine (serum paraoxonase and arylesterase activities are significantly lower in patients with osteomyelitis compared to control individuals. Arylesterase activity is inversely correlated with triglyceride and cholesterol concentrations); Homo sapiens [Tekin Koruk 2012]
- medicine (the RR-phenotype of Q192R with low PON1 activity towards paraoxon and diazoxon is significantly more frequent in newly diagnosed diabetes type 2 subjects compared with normal glucose tolerance subjects); Homo sapiens [van den Berg 2008]
- medicine (the enzyme carried by high-density lipoprotein, exerts a protective effect against oxidative damage of cells and lipoproteins, modulating the susceptibility of high-density lipoprotein to atherogenic modifications and has an anti-inflammatory role, low PON1 activity is a risk factor for cardiovascular disease); Homo sapiens [Kotani 2008]
- medicine (the lower enzyme activity in metabolic syndrome are considered an independent risk factor for cardiovascular disease); Homo sapiens [Hashemi 2011]
- medicine (the paraoxonase 1 polymorphism Q192R may play a minor role as a risk marker for developing lacunar infarctions in a group of Iranian population); Homo sapiens [Moghtaderi 2011]
- medicine (use of organophosphorus hydrolase OpdA prevents lethality in an African green monkey model of acute organophosphrus poisoning. Treated monkeys received 1.2 mg/kg OpdA iv immediately after poisoning with dichlorvos. In Opda-treated animals, heart andrespiratory rates are unchanged from baseline over a 240-minute observation period. AChE activityslowly declines, but remains above 25% of baseline for the entire duration. Dichlorvos concentrationsreach a mean peak of 0.19 microg/ml at 40 min after poisoning and decrease to a mean of 0.05 microg/ml at 240 min); Agrobacterium tumefaciens [Jackson 2014]
- medicine in patients with relapsing-remitting multiple sclerosis, total antioxidant status levels are significantly lower than that of controls. Total oxidant status levels of the patients are higher than that of controls. Paraoxonase PON1 and arylesterase activities of the patients are lower, but not significantly, than those of controls. There is no correlation between serum PON1 activity and oxidaive stress index in patients with relapsing-remitting multiple sclerosis. Endogenousantioxidants may have been exhausted by increased oxidative stress and additional antioxidant treatment might be beneficial for these patients; Homo sapiens [Kirbas 2013]
- medicine in patients with selective serotonin reuptake inhibitor intoxication, the serum total antioxidant capacity levels and the paraoxonase and arylesterase activities are significantly lower, whereas the serum malondialdehyde levels are significantly higher than in the controls, indicating that decreased paraoxonase PON1 activity and increased oxidative stress represent alternative mechanisms in selective serotonin reuptake inhibitor toxicity; Homo sapiens [Kati 2014]
- medicine isozyme PON1 activity levels are 25-35% lower in people who were exposed to long-term ionizing radiation; Homo sapiens [Serhatlioglu 2003]
- nutrition (no effect of caloric restriction upon triglyceride or total cholesterol concentration or on enzyme mRNA level. Enzyme activity tends to be higher in females and drops with caloric restriction in both genders. Variations in enzyme activity and apolipoprotein levels show gender-related differences that indicate a different adaptive strategy of male and female animals when faced with a period of food restriction); Rattus norvegicus [Thomas-Moya 2006]
- synthesis (efficient production of enzyme in Escherichia coli, by designing high cell density cultivations and a membrane-based downstream process. In fed batches, enzyme production is increased by 69fold up to 4660 U/l, using galactose as inducer. the process is scalable from 2.5 up to 150 l. An enzyme recovery of 77% with a purity grade of 80% can be reached); Saccharolobus solfataricus [Restaino 2017]

References:
[Reiner 1995] Reiner, E.; Simeon-Rudolf, V.; Skrinjaric-Spoljar, M. Catalytic properties and distribution profiles of paraoxonase and cholinesterase phenotypes in human sera (1995), Toxicol. Lett., 82/83, 447-452.
[Haagen 1992] Haagen, L.; Brock, A. A new automated method for phenotyping arylesterase (EC 3.1.1.2) based upon inhibition of enzymatic hydrolysis of 4-nitrophenyl acetate by phenyl acetate (1992), Eur. J. Clin. Chem. Clin. Biochem., 30, 391-395.
[Serhatlioglu 2003] Serhatlioglu, S.; Gursu, M.F.; Gulcu, F.; Canatan, H.; Godekmerdan, A. Levels of paraoxonase and arylesterase activities and malondialdehyde in workers exposed to ionizing radiation (2003), Cell Biochem. Funct., 21, 371-375.
[Ahmed 2003] Ahmed, Z.; Babaei, S.; Maguire, G.F.; Draganov, D.; Kuksis, A.; La Du, B.N.; Connelly, P.W. Paraoxonase-1 reduces monocyte chemotaxis and adhesion to endothelial cells due to oxidation of palmitoyl, linoleoyl glycerophosphorylcholine (2003), Cardiovasc. Res., 57, 225-231.
[Costa 2003] Costa, L.G.; Cole, T.B.; Furlong, C.E. Polymorphisms of paraoxonase (PON1) and their significance in clinical toxicology of organophosphates (2003), J. Toxicol. Clin. Toxicol., 41, 37-45.
[Li 2001] Li, W.S.; Lum, K.T.; Chen-Goodspeed, M.; Sogorb, M.A.; Raushel, F.M. Stereoselective detoxification of chiral sarin and soman analogues by phosphotriesterase (2001), Bioorg. Med. Chem., 9, 2083-2091.
[Mulbry 2000] Mulbry, W. Characterization of a novel organophosphorus hydrolase from Nocardiodes simplex NRRL B-24074 (2000), Microbiol. Res., 154, 285-288.
[Grimsley 2005] Grimsley, J.K.; Calamini, B.; Wild, J.R.; Mesecar, A.D. Structural and mutational studies of organophosphorus hydrolase reveal a cryptic and functional allosteric-binding site (2005), Arch. Biochem. Biophys., 442, 169-179.
[Costa 2005a] Costa, L.G.; Cole, T.B.; Vitalone, A.; Furlong, C.E. Measurement of paraoxonase (PON1) status as a potential biomarker of susceptibility to organophosphate toxicity (2005), Clin. Chim. Acta, 352, 37-47.
[Jackson 2005] Jackson, C.J.; Liu, J.W.; Coote, M.L.; Ollis, D.L. The effects of substrate orientation on the mechanism of a phosphotriesterase (2005), Org. Biomol. Chem., 3, 4343-4350.
[Kiderlen 2005] Kiderlen, D.; Eyer, P.; Worek, F. Formation and disposition of diethylphosphoryl-obidoxime, a potent anticholinesterase that is hydrolyzed by human paraoxonase (PON1) (2005), Biochem. Pharmacol., 69, 1853-1867.
[Costa 2005b] Costa, L.G.; Vitalone, A.; Cole, T.B.; Furlong, C.E. Modulation of paraoxonase (PON1) activity (2005), Biochem. Pharmacol., 69, 541-550.
[Thomas-Moya 2006] Thomas-Moya, E.; Gianotti, M.; Llado, I.; Proenza, A.M. Effects of caloric restriction and gender on rat serum paraoxonase 1 activity (2006), J. Nutr. Biochem., 17, 197-203.
[Pasca 2006] Pasca, S.P.; Nemes, B.; Vlase, L.; Gagyi, C.E.; Dronca, E.; Miu, A.C.; Dronca, M. High levels of homocysteine and low serum paraoxonase 1 arylesterase activity in children with autism (2006), Life Sci., 78, 2244-2248.
[Kilic 2005] Kilic, S.S.; Aydin, S.; Kilic, N.; Erman, F.; Celik, I. Serum arylesterase and paraoxonase activity in patients with chronic hepatitis (2005), World J. Gastroenterol., 11, 7351-7354.
[Walker 2007] Walker, J.P.; Kimble, K.W.; Asher, S.A. Photonic crystal sensor for organophosphate nerve agents utilizing the organophosphorus hydrolase enzyme (2007), Anal. Bioanal. Chem., 389, 2115-2124.
[Rochu 2007a] Rochu, D.; Chabriere, E.; Renault, F.; Elias, M.; Clery-Barraud, C.; Masson, P. Stabilization of the active form(s) of human paraoxonase by human phosphate-binding protein (2007), Biochem. Soc. Trans., 35, 1616-1620.
[Yeung 2007] Yeung, D.T.; Smith, J.R.; Sweeney, R.E.; Lenz, D.E.; Cerasoli, D.M. Direct detection of stereospecific soman hydrolysis by wild-type human serum paraoxonase (2007), FEBS J., 274, 1183-1191.
[Kotur-Stevuljevic 2008] Kotur-Stevuljevic, J.; Spasic, S.; Jelic-Ivanovic, Z.; Spasojevic-Kalimanovska, V.; Stefanovic, A.; Vujovic, A.; Memon, L.; Kalimanovska-Ostric, D. PON1 status is influenced by oxidative stress and inflammation in coronary heart disease patients (2008), Clin. Biochem., 41, 1067-1073.
[Kotani 2008] Kotani, K.; Kimura, S.; Tsuzaki, K.; Sakane, N.; Komada, I.; Schulze, J.; Gugliucci, A. Reduced paraoxonase 1/arylesterase activity and its post-therapeutic increase in obstructive sleep apnea syndrome: A preliminary study (2008), Clin. Chim. Acta, 395, 184-185.
[van den Berg 2008] van den Berg, S.W.; Jansen, E.H.; Kruijshoop, M.; Beekhof, P.K.; Blaak, E.; van der Kallen, C.J.; van Greevenbroek, M.M.; Feskens, E.J. Paraoxonase 1 phenotype distribution and activity differs in subjects with newly diagnosed Type 2 diabetes (the CODAM Study) (2008), Diabet. Med., 25, 186-193.
[Camuzcuoglu 2009a] Camuzcuoglu, H.; Arioz, D.T.; Toy, H.; Kurt, S.; Celik, H.; Erel, O. Serum paraoxonase and arylesterase activities in patients with epithelial ovarian cancer (2009), Gynecol. Oncol., 112, 481-485.
[Pasca 2010] Pasca, S.P.; Dronca, E.; Nemes, B.; Kaucsar, T.; Endreffy, E.; Iftene, F.; Benga, I.; Cornean, R.; Dronca, M. Paraoxonase 1 activities and polymorphisms in autism spectrum disorders (2010), J. Cell. Mol. Med., 14, 600-607.
[Ashani 2010] Ashani, Y.; Gupta, R.D.; Goldsmith, M.; Silman, I.; Sussman, J.L.; Tawfik, D.S.; Leader, H. Stereo-specific synthesis of analogs of nerve agents and their utilization for selection and characterization of paraoxonase (PON1) catalytic scavengers (2010), Chem. Biol. Interact., 187, 362-369.
[Otto 2010] Otto, T.C.; Kasten, S.A.; Kovaleva, E.; Liu, Z.; Buchman, G.; Tolosa, M.; Davis, D.; Smith, J.R.; Balcerzak, R.; Lenz, D.E.; Cerasoli, D.M. Purification and characterization of functional human paraoxonase-1 expressed in Trichoplusia ni larvae (2010), Chem. Biol. Interact., 187, 388-392.
[Carletti 2009] Carletti, E.; Jacquamet, L.; Loiodice, M.; Rochu, D.; Masson, P.; Nachon, F. Update on biochemical properties of recombinant Pseudomonas diminuta phosphotriesterase (2009), J. Enzyme Inhib. Med. Chem., 24, 1045-1055.
[Valiyaveettil 2010] Valiyaveettil, M.; Alamneh, Y.; Biggemann, L.; Soojhawon, I.; Doctor, B.P.; Nambiar, M.P. Efficient hydrolysis of the chemical warfare nerve agent tabun by recombinant and purified human and rabbit serum paraoxonase 1 (2010), Biochem. Biophys. Res. Commun., 403, 97-102.
[Valiyaveettil 2011a] Valiyaveettil, M.; Alamneh, Y.; Rezk, P.; Biggemann, L.; Perkins, M.W.; Sciuto, A.M.; Doctor, B.P.; Nambiar, M.P. Protective efficacy of catalytic bioscavenger, paraoxonase 1 against sarin and soman exposure in guinea pigs (2011), Biochem. Pharmacol., 81, 800-809.
[Moghtaderi 2011] Moghtaderi, A.; Hashemi, M.; Dabiri, S.; Moazeni-Roodi, A.; Hosseini, M. Serum paraoxonase and arylesterase activities in patients with lacunar infarction: a case control study (2011), Clin. Biochem., 44, 288-292.
[Hashemi 2011] Hashemi, M.; Kordi-Tamandani, D.M.; Sharifi, N.; Moazeni-Roodi, A.; Kaykhaei, M.A.; Narouie, B.; Torkmanzehi, A. Serum paraoxonase and arylesterase activities in metabolic syndrome in Zahedan, southeast Iran (2011), Eur. J. Endocrinol., 164, 219-222.
[Trovaslet-Leroy 2011] Trovaslet-Leroy, M.; Musilova, L.; Renault, F.; Brazzolotto, X.; Misik, J.; Novotny, L.; Froment, M.T.; Gillon, E.; Loiodice, M.; Verdier, L.; Masson, P.; Rochu, D.; Jun, D.; Nachon, F. Organophosphate hydrolases as catalytic bioscavengers of organophosphorus nerve agents (2011), Toxicol. Lett., 206, 14-23.
[Del Vecchio 2009] Del Vecchio, P.; Elias, M.; Merone, L.; Graziano, G.; Dupuy, J.; Mandrich, L.; Carullo, P.; Fournier, B.; Rochu, D.; Rossi, M.; Masson, P.; Chabriere, E.; Manco, G. Structural determinants of the high thermal stability of SsoPox from the hyperthermophilic archaeon Sulfolobus solfataricus (2009), Extremophiles, 13, 461-470.
[Mandrich 2010] Mandrich, L.; Merone, L.; Manco, G. Hyperthermophilic phosphotriesterases/lactonases for the environment and human health (2010), Environ. Technol., 31, 1115-1127.
[Kartkaya 2013] Kartkaya, K.; Oglakci, A.; sentuerk, H.; Bayramoglu, G.; Canbek, M.; Kanbak, G. Investigation of the possible protective role of gallic acid on paraoxanase and arylesterase activities in livers of rats with acute alcohol intoxication (2013), Cell Biochem. Funct., 31, 208-213.
[Kim 2014] Kim, M.; Gkikas, M.; Huang, A.; Kang, J.W.; Suthiwangcharoen, N.; Nagarajan, R.; Olsen, B.D. Enhanced activity and stability of organophosphorus hydrolase via interaction with an amphiphilic polymer (2014), Chem. Commun. (Camb. ), 50, 5345-5348.
[Kirbas 2013] Kirbas, A.; Kirbas, S.; Anlar, O.; Efe, H.; Yilmaz, A. Serum paraoxonase and arylesterase activity and oxidative status in patients with multiple sclerosis (2013), J. Clin. Neurosci., 20, 1106-1109.
[Kirbas 2014] Kirbas, A.; Kirbas, S.; Cure, M.C.; Tufekci, A. Paraoxonase and arylesterase activity and total oxidative/anti-oxidative status in patients with idiopathic Parkinson's disease (2014), J. Clin. Neurosci., 21, 451-455.
[Kati 2014] Kati, C.; Karadas, S.; Aslan, M.; Gonullu, H.; Duran, L.; Demir, H. Serum paraoxonase and arylesterase activities and oxidative stress levels in patients with SSRI intoxication (2014), J. Membr. Biol., 247, 17-21.
[Olama 2013] Olama, S.M.; Elarman, M.M. Evaluation of paraoxonase and arylesterase activities in Egyptian patients with ankylosing spondylitis (2013), Rheumatol. Int., 33, 1487-1494.
[Tekin Koruk 2012] Tekin Koruk, S.; Aksoy, N.; Hamidanoglu, M.; Karsen, H.; Unlu, S.; Bilinc, H. The activity of paraoxonase and arylesterase in patients with osteomyelitis (2012), Scand. J. Clin. Lab. Invest., 72, 513-517.
[Chambers 2015] Chambers, J.E.; Chambers, H.W.; Meek, E.C.; Funck, K.E.; Bhavaraju, M.H.; Gwaltney, S.R.; Pringle, R.B. Novel nucleophiles enhance the human serum paraoxonase 1 (PON1)-mediated detoxication of organophosphates (2015), Toxicol. Sci., 143, 46-53.
[Jackson 2014] Jackson, C.J.; Carville, A.; Ward, J.; Mansfield, K.; Ollis, D.L.; Khurana, T.; Bird, S.B. Use of OpdA, an organophosphorus (OP) hydrolase, prevents lethality in an African green monkey model of acute OP poisoning (2014), Toxicology, 317, 1-5.
[Restaino 2017] Restaino, O.F.; Borzacchiello, M.G.; Scognamiglio, I.; Porzio, E.; Manco, G., Fedele, L., Donatiello, C., De Rosa, M.; Schiraldi, C. Boosted large-scale production and purification of a thermostable archaeal phosphotriesterase-like lactonase for organophosphate decontamination (2017), J. Ind. Microbiol. Biotechnol., 44, 363-375.
[Abulimite 2015] Abulimite, Z.; Mu, X.; Xiao, S.; Liu, M.; Li, Q.; Chen, G. New chemiluminescent substrates of paraoxonase 1 with improved specificity synthesis and properties (2015), Appl. Biochem. Biotechnol., 176, 301-316 .
[Tripathy 2017] Tripathy, R.K.; Aggarwal, G.; Bajaj, P.; Kathuria, D.; Bharatam, P.V.; Pande, A.H. Towards understanding the catalytic mechanism of human paraoxonase 1 experimental and in silico mutagenesis studies (2017), Appl. Biochem. Biotechnol., 182, 1642-1662 .
[Goldsmith 2016] Goldsmith, M.; Eckstein, S.; Ashani, Y.; Greisen, P.; Leader, H.; Sussman, J.L.; Aggarwal, N.; Ovchinnikov, S.; Tawfik, D.S.; Baker, D.; Thiermann, H.; Worek, F. Catalytic efficiencies of directly evolved phosphotriesterase variants with structurally different organophosphorus compounds in vitro (2016), Arch. Toxicol., 90, 2711-2724 .
[Zuo 2015] Zuo, Z.; Gong, T.; Che, Y.; Liu, R.; Xu, P.; Jiang, H.; Qiao, C.; Song, C.; Yang, C. Engineering Pseudomonas putida KT2440 for simultaneous degradation of organophosphates and pyrethroids and its application in bioremediation of soil (2015), Biodegradation, 26, 223-233 .
[Restaino 2018] Restaino, O.F.; Borzacchiello, M.G.; Scognamiglio, I.; Fedele, L.; Alfano, A.; Porzio, E.; Manco, G.; De Rosa, M.; Schiraldi, C. High yield production and purification of two recombinant thermostable phosphotriesterase-like lactonases from Sulfolobus acidocaldarius and Sulfolobus solfataricus useful as bioremediation tools and bioscavengers (2018), BMC Biotechnol., 18, 18 .
[Ponce-Ruiz 2017] Ponce-Ruiz, N.; Murillo-Gonzalez, F.E.; Rojas-Garcia, A.E.; Mackness, M.; Bernal-Hernandez, Y.Y.; Barron-Vivanco, B.S.; Gonzalez-Arias, C.A.; Medina-Diaz, I.M. Transcriptional regulation of human paraoxonase 1 by nuclear receptors (2017), Chem. Biol. Interact., 268, 77-84 .
[Zsiros 2016] Zsiros, N.; Koncsos, P.; Lorincz, H.; Seres, I.; Katko, M.; Szentpeteri, A.; Varga, V.E.; Fueloep, P.; Paragh, G.; Harangi, M. Paraoxonase-1 arylesterase activity is an independent predictor of myeloperoxidase levels in overweight patients with or without cardiovascular complications (2016), Clin. Biochem., 49, 862-867 .
[Blaha-Nelson 2017] Blaha-Nelson, D.; Krueger, D.M.; Szeler, K.; Ben-David, M.; Kamerlin, S.C. Active site hydrophobicity and the convergent evolution of paraoxonase activity in structurally divergent enzymes the case of serum paraoxonase 1 (2017), J. Am. Chem. Soc., 139, 1155-1167 .
[Aggarwal 2016] Aggarwal, G.; Prajapati, R.; Tripathy, R.K.; Bajaj, P.; Iyengar, A.R.; Sangamwar, A.T.; Pande, A.H. Toward understanding the catalytic mechanism of human paraoxonase 1 site-specific mutagenesis at position 192 (2016), PLoS ONE, 11, e0147999 .
[Bajaj 2015] Bajaj, P.; Tripathy, R.K.; Aggarwal, G.; Pande, A.H. Expression and purification of biologically active recombinant human paraoxonase 1 from inclusion bodies of Escherichia coli (2015), Protein Expr. Purif., 115, 95-101 .